Organism: Corynebacterium glutamicum ATCC 13032
Source: Abasy Atlas (part 2 of 3)

- cg2240, thiamine biosynthesis protein ThiF: strong evidence
- cg2241, transcriptional accessory protein, RNA binding: strong evidence
- cg2796, MmgE/PrpD family protein: strong evidence
- cg2797, hypothetical protein: strong evidence
- cg2794: strong evidence
- cg2795, NADPH quinone reductase or related Zn-dependent oxidoreductase: strong evidence
- cg2424, hypothetical protein: strong evidence
- cg2425, permease: strong evidence
- betP (cg1016), glycine betaine transporter: strong evidence
- cg2420, hypothetical protein: strong evidence
- cg1860: strong evidence
- cg2428, hypothetical protein: strong evidence
- brnF (cg0314), branched chain amino acid exporter, large subunit: strong evidence
- brnE (cg0315), branched chain amino acid exporter, small subunit: strong evidence
- whcA (cg0337), regulatory protein (WHIB-related protein): strong evidence
- whcD (cg0850), hypothetical protein: strong evidence
- whcE (cg0878), hypothetical protein: strong evidence
- cg1656, NADH dehydrogenase: strong evidence
- cg1839: strong evidence
- cg1836, solute-binding protein, aminodeoxychorismate lyase-like: strong evidence
- cg1525, DNA polymerase I: strong evidence
- cg1522, hypothetical protein: strong evidence
- cg1523: strong evidence
- cg2331: strong evidence
- cg2332, hypothetical protein: strong evidence
- cg2333, malto-oligosyltrehalose trehalohydrolase: strong evidence
- cg2336: strong evidence
- cg2337: strong evidence
- cg2338, DNA polymerase III subunit alpha: strong evidence
- cg2339, permease: strong evidence
- leuD (cg1488), isopropylmalate isomerase small subunit: strong evidence
- leuB (cg1453), 3-isopropylmalate dehydrogenase: strong evidence
- leuC (cg1487), isopropylmalate isomerase large subunit: strong evidence
- leuA (cg0303), 2-isopropylmalate synthase: strong evidence
- tpiA (cg1789), triosephosphate isomerase: strong evidence
- cg2937, ABC-type dipeptide/oligopeptide/nickel transport system, component: strong evidence
- pimB (cg2400), glycosyl transferase: strong evidence
- leuS (cg3346), leucyl-tRNA synthetase: strong evidence
- cg2263: strong evidence
- cg1783, sarcosine oxidase-N-terminal fragment: strong evidence
- cg1784, ornithine cyclodeaminase: strong evidence
- cg1238, hypothetical protein: strong evidence
- cg1239, 2-dehydropantoate 2-reductase: strong evidence
- cg1230, hypothetical protein: strong evidence
- cg1231, Ca2+/H+ antiporter: strong evidence
- cg1232: strong evidence
- cg1233, hypothetical protein: strong evidence
- cg1234, excinuclease ATPase subunit-UvrA-like protein: strong evidence
- cg1237, hypothetical protein: strong evidence
- cg1010, hypothetical protein: strong evidence
- hisE (cg1699), phosphoribosyl-ATP pyrophosphatase: strong evidence
- cg1012: strong evidence
- hisG (cg1698), ATP phosphoribosyltransferase: strong evidence
- hisA (cg2299), phosphoribosyl isomerase A: strong evidence
- hisB (cg2303), imidazoleglycerol-phosphate dehydratase: strong evidence
- cg1018, ATP-dependent DNA helicase: strong evidence
- hisN (cg0910), inositol monophosphatase: strong evidence
- hisH (cg2300), imidazole glycerol phosphate synthase subunit HisH: strong evidence
- hisI (cg2296), phosphoribosyl-AMP cyclohydrolase: strong evidence
- hisS (cg1855), histidyl-tRNA synthetase: strong evidence
- cg1304, hypothetical protein: strong evidence
- cg1657, cyclopropane fatty acid synthase (cyclopropane-fatty-acyl-phospholipid synthase): strong evidence
- cg1307: strong evidence
- cg1303, NTP pyrophosphohydrolase: strong evidence
- cg1658, major facilitator superfamily permease: strong evidence
- cg1659, purine phosphoribosyltransferase: strong evidence
- cgtR10 (cg1084), two component response regulator: strong evidence
- cg0129, proline dehydrogenase: strong evidence
- cg0128: strong evidence
- cg0123, HSP90 family protein: strong evidence
- cg0122, hypothetical protein: strong evidence
- cg0121, major facilitator superfamily permease: strong evidence
- ssuD1 (cg1376), alkanesulfonate monooxygenase: strong evidence
- dtsR1 (cg0812), acetyl/propionyl-COA carboxylase subunit beta: strong evidence
- tuf (cg0587), elongation factor Tu: strong evidence
- cg0124, AMP nucleosidase: strong evidence
- truB (cg2170), tRNA pseudouridine synthase B: strong evidence
- glcB (cg2559), malate synthase G: strong evidence
- cg0016, hypothetical protein: strong evidence
- cg0015, DNA gyrase subunit A: strong evidence
- cg4009: strong evidence
- cg0010, hypothetical protein: strong evidence
- cg4004: strong evidence
- cg4006: strong evidence
- cg3158, Beta-N-acetylglucosaminidase precursor: strong evidence
- cg4001, hypothetical protein: strong evidence
- cg0019, LysR family transcriptional regulator: strong evidence
- cg0018, hypothetical protein: strong evidence
- panB (cg0149), 3-methyl-2-oxobutanoate hydroxymethyltransferase: strong evidence
- cgtS4 (cg0483), two component sensor kinase: strong evidence
- iolG (cg0204), oxidoreductase myo-inositol 2-dehydrogena: strong evidence
- cg0789, N-acyl-L-amino acid amidohydrolase: strong evidence
- cg0788, phosphoglucomutase/phosphomannomutase: strong evidence
- cg0787: strong evidence
- cg0783, hypothetical protein: strong evidence
- cg0782, D-alanyl-D-alanine carboxypeptidase: strong evidence
- cg0781, membrane protein: strong evidence
- cg0780, ribonuclease BN family membrane protein: strong evidence
- cg0607, hypothetical protein: strong evidence
- cg0302, DNA polymerase III subunit epsilon: strong evidence
- cg0300, tripeptide synthase: strong evidence
- cg0304, membrane protein: strong evidence
- cg0658: strong evidence
- cg0308: strong evidence
- cg0493: strong evidence
- cg0492: strong evidence
- cg0491: strong evidence
- cg0496: strong evidence
- cg0495, phosphatase: strong evidence
- cg0494: strong evidence
- cg0499, hypothetical protein: strong evidence
- cg0879, membrane protein: strong evidence
- def2 (cg3034), peptide deformylase: strong evidence
- def1 (cg1804), peptide deformylase: strong evidence
- cg0871, hypothetical protein: strong evidence
- cg0870: strong evidence
- cg0874: strong evidence
- cg0877: strong evidence
- ureD1 (cg0119), urease accessory protein: strong evidence
- cg2651, hypothetical protein: strong evidence
- cg2657, hypothetical protein: strong evidence
- cg3272, hypothetical protein: strong evidence
- yidC (cg3252), inner membrane protein translocase component YidC: strong evidence
- cg3270: strong evidence
- cg3271: strong evidence
- pat (cg0267), aminotransferase: strong evidence
- cg3277, double-stranded beta-helix domain-containing protein: strong evidence
- cg0279, prephenate dehydrogenase: strong evidence
- cg0277: strong evidence
- cg0275, Mg2+ transporter: strong evidence
- cg0273, alcohol dehydrogenase: strong evidence
- cg0272, LysR family transcriptional regulator: strong evidence
- cg2257, Signal recognition particle GTPase: strong evidence
- cg2256, ABC-type multidrug transport system, ATPase component: strong evidence
- cg2254: strong evidence
- ssuA (cg1380), aliphatic sulfonate binding protein: strong evidence
- ssuC (cg1377), aliphatic sulfonate ABC transporter transmembrane protein: strong evidence
- ssuB (cg1379), aliphatic sulfonate ABC transporter ATP-binding protein: strong evidence
- cg3092: strong evidence
- cg3093, carbon-nitrogen hydrolase: strong evidence
- cg3090, hypothetical protein: strong evidence
- cg3091: strong evidence
- cg2789, glutaredoxin NrdH: strong evidence
- ssuR (cg0012), transcription regulator protein: strong evidence
- cg2781, ribonucleotide-diphosphate reductase subunit beta: strong evidence
- cg3304, replicative DNA helicase: strong evidence
- cg3303, ParR family transcriptional regulator: strong evidence
- cg3300: strong evidence
- cg3301: strong evidence
- cg1911, hypothetical protein: strong evidence
- gdh (cg2280), glutamate dehydrogenase: strong evidence
- rosR (cg1324), MarR family transcriptional regulator: strong evidence
- cg2432: strong evidence
- cg2430: strong evidence
- cg2435: strong evidence
- cg2434: strong evidence
- cg2438: strong evidence
- fumC (cg1145), fumarate hydratase: strong evidence
- amt (cg1785), high-affinity ammonia permease: strong evidence
- cg1531, 30S ribosomal protein S1: strong evidence
- cg1826, XAA-Pro aminopeptidase: strong evidence
- cg1821, hypothetical protein: strong evidence
- cg1823: strong evidence
- cg1822, hypothetical protein: strong evidence
- cg2329, coenzyme F420-dependent N5,N10-methylene tetrahydromethanopterin reductase or related flavin-dependent: strong evidence
- cg2328, hypothetical protein: strong evidence
- secA1 (cg0868), preprotein translocase subunit SecA: strong evidence
- cg2326: strong evidence
- cg2325: strong evidence
- cg2324, hypothetical protein: strong evidence
- cg2323, maltooligosyl trehalose synthase: strong evidence
- cg2322, hypothetical protein: strong evidence
- cg2321: strong evidence
- cg2320, transcriptional regulator: strong evidence
- ftsK (cg2158), cell division protein, required for cell division and chromosomepartitioning: strong evidence
- cg1796, hypothetical protein: strong evidence
- cg2927, sucrose-6-phosphate hydrolase: strong evidence
- cg1794, hypothetical protein: strong evidence
- cg2923, rRNA methyltransferase TRMH family: strong evidence
- cg2922, IclR family transcriptional regulator: strong evidence
- cg2607, hypothetical protein: strong evidence
- cg2929, N-acetylglucosamine-6-phosphate deacetylase: strong evidence
- ccsB (cg0524), cytochrome c assembly membrane protein: strong evidence
- cg1227: strong evidence
- cg3328, formamidopyrimidine-DNA glycosylase: strong evidence
- cg1222, lipoate-protein ligase: strong evidence
- cg1220: strong evidence
- cg1229, ABC-type cobalt transport system, permease component CbiQ: strong evidence
- cg1228, ABC-type cobalt transport system, ATPase component: strong evidence
- ddh (cg2900), meso-diaminopimelate dehydrogenase: strong evidence
- ddl (cg1493), D-alanyl-alanine synthetase A: strong evidence
- cydA (cg1301), cytochrome D ubiquinol oxidase subunit I: strong evidence
- cg1009, integral membrane transporter: strong evidence
- cg1007, hypothetical protein: strong evidence
- cg1006, acetyltransferase: strong evidence
- cg1005, molybdenum cofactor biosynthesis protein: strong evidence
- cg1004, UTP-glucose-1-phosphate uridylyltransferase: strong evidence
- cg1003, 5-formyltetrahydrofolate cyclo-ligase: strong evidence
- cg1001, large conductance mechanosensitive channel: strong evidence
- cg1000: strong evidence
- acn (cg1737), aconitate hydratase: strong evidence
- cg1645: strong evidence
- cg1644, hypothetical protein: strong evidence
- cg1647, ABC-type multidrug transport system, permease component: strong evidence
- cg1646, ABC-type multidrug transport system, ATPase component: strong evidence
- cg1641, superfamily II DNA/RNA helicase: strong evidence
- cg1640, CBS domain-containing protein: strong evidence
- cg1643, 6-phosphogluconate dehydrogenase: strong evidence
- cg1319, DNA repair ATPase: strong evidence
- cg1318, DNA repair exonuclease: strong evidence
- cg1648: strong evidence
- cg0407, hypothetical protein: strong evidence
- cg0400, alcohol dehydrogenase: strong evidence
- cg2812: strong evidence
- cg0401, TDP-glucose pyrophosphorylase: strong evidence
- ino1 (cg3323), myo-inositol-1-phosphate synthase: strong evidence
- cg1305, amino acid permease: strong evidence
- nrtR (cg1218), ADP-ribose pyrophosphatase: strong evidence
- cg4019: strong evidence
- cg4018: strong evidence
- cg0066, hypothetical protein: strong evidence
- cg0067, succinate-semialdehyde dehydrogenase (NADP+): strong evidence
- cg0064: strong evidence
- cg4013: strong evidence
- cg4012: strong evidence
- cg4017: strong evidence
- cmt1 (cg0413), trehalose corynomycolyl transferase: strong evidence
- cg4015: strong evidence
- cg4014: strong evidence
- cg0664, membrane protein: strong evidence
- aceA (cg2560), isocitrate lyase: strong evidence
- cg0660, hypothetical protein: strong evidence
- aceF (cg2421), dihydrolipoamide acetyltransferase: strong evidence
- aceE (cg2466), pyruvate dehydrogenase subunit E1: strong evidence
- cg0663, cyclopropane-fatty-acyl-phospholipid syntase: strong evidence
- cg0468: strong evidence
- cg0466: strong evidence
- opcA (cg1779), hypothetical protein: strong evidence
- cg0464, copper-transporting ATPase: strong evidence
- cg0461: strong evidence
- cg0686, GNAT family acetyltransferase: strong evidence
- lysI (cg1105), L-lysine permease: strong evidence
- cg0684, prolyl aminopeptidase: strong evidence
- cg0685, hypothetical protein: strong evidence
- cg0682, hypothetical protein: strong evidence
- cg0683, hypothetical protein: strong evidence
- cg0680, hypothetical protein: strong evidence
- lysA (cg1334), diaminopimelate decarboxylase: strong evidence
- ispE (cg1039), 4-diphosphocytidyl-2-C-methyl-D-erythritol kinase: strong evidence
- lysE (cg1424), lysine efflux permease: strong evidence
- cg0689, hypothetical protein: strong evidence
- cg2517, coproporphyrinogen III oxidase: strong evidence
- ligA (cg1401), NAD-dependent DNA ligase LigA: strong evidence
- cg3261, GntR family transcriptional regulator: strong evidence
- cg3263, hypothetical protein: strong evidence
- cg3264, hypothetical protein: strong evidence
- cg0208, hypothetical protein: strong evidence
- cg0209: strong evidence
- glpK (cg3198), glycerol kinase: strong evidence
- cg0202, acetolactate synthase: strong evidence
- cg0203, hypothetical protein: strong evidence
- cg0201, hypothetical protein: strong evidence
- cg0205, myo-inositol catabolism protein: strong evidence
- ispG (cg2206), 4-hydroxy-3-methylbut-2-en-1-yl diphosphate synthase: strong evidence
- dnaJ1 (cg2515), molecular chaperone DnaJ: strong evidence
- ald (cg3096), aldehyde dehydrogenase: strong evidence
- pta (cg3048), phosphotransacetylase: strong evidence
- alr (cg0681), alanine racemase: strong evidence
- cg1033: strong evidence
- cg3088, rifampin ADP-ribosyl transferase (N-terminal fragment): strong evidence
- cg3085, alkanal monooxygenase subunit alpha: strong evidence
- cg3087, LacI family regulatory protein: strong evidence
- cg2229, hypothetical protein: strong evidence
- cg3083: strong evidence
- cg3082: strong evidence
- cg0845, SNF2 family DNA/RNA helicase: strong evidence
- cg0514, hypothetical protein: strong evidence
- cg0515: strong evidence
- cg3319, hypothetical protein: strong evidence
- cg0841, hypothetical protein: strong evidence
- cg0510, uroporphyrinogen III synthase/methyltransferase: strong evidence
- cg0511: strong evidence
- cg3314: strong evidence
- cg3317, hypothetical protein: strong evidence
- cg3316: strong evidence
- cg0848, rhamnosyl transferase WbbL: strong evidence
- cg0849, GDP-mannose pyrophosphorylase: strong evidence
- cg0519, phosphoglycerate mutase: strong evidence
- cg2282, glycerate kinase: strong evidence
- cg0650: strong evidence
- cg3028, monovalent cation/H+ antiporter subunit F: strong evidence
- atpH (cg1365), ATP synthase F0F1 subunit delta: strong evidence
- atpC (cg1369), ATP synthase F0F1 subunit epsilon: strong evidence
- gluA (cg2136), glutamate uptake system ATP-binding protein: strong evidence
- atpA (cg1366), ATP synthase F0F1 subunit alpha: strong evidence
- atpG (cg1367), ATP synthase F0F1 subunit gamma: strong evidence
- cg2127, hypothetical protein: strong evidence
- mpx (cg2867), glutathione peroxidase: strong evidence
- atpD (cg1368), ATP synthase F0F1 subunit beta: strong evidence
- ureB (cg0114), urease subunit beta: strong evidence
- ureC (cg0115), urease subunit alpha: strong evidence
- hemH (cg1734), ferrochelatase: strong evidence
- ureA (cg0113), urease subunit gamma: strong evidence
- ureF (cg0117), urease accessory protein: strong evidence
- ureG (cg0118), urease accessory protein: strong evidence
- hemL (cg0518), glutamate-1-semialdehyde aminotransferase: strong evidence
- ureE (cg0116), urease accessory protein UreE: strong evidence
- hemC (cg0498), porphobilinogen deaminase: strong evidence
- hemA (cg0497), glutamyl-tRNA reductase: strong evidence
- hemE (cg0516), uroporphyrinogen decarboxylase: strong evidence
- cg2680: strong evidence
- cg2683: strong evidence
- cg2684, DedA family membrane protein: strong evidence
- cg2685, short chain dehydrogenase: strong evidence
- cg2686, TetR family regulatory protein: strong evidence
- cg2688: strong evidence
- cg2689, hemoglobin-like protein: strong evidence
- cg2134, hypothetical protein: strong evidence
- hemQ (cg2079), hypothetical protein: strong evidence
- cg2132: strong evidence
- cg2133, acetyltransferase: strong evidence
- cg2131, hypothetical protein: strong evidence
- gntR3 (cg2544), GntR family transcriptional regulator: strong evidence
- nanR (cg2936), GntR family transcriptional regulator: strong evidence
- cg1819: strong evidence
- cg1811, hypothetical protein: strong evidence
- glsA (cg2728), glutaminase: strong evidence
- trmB (cg3172), tRNA (guanine-N(7)-)-methyltransferase: strong evidence
- trmD (cg2249), tRNA (guanine-N(1)-)-methyltransferase: strong evidence
- cg2352, L-asparaginase: strong evidence
- cg2353: strong evidence
- cg2350: strong evidence
- cg2357, MerR family regulatory protein: strong evidence
- cg2911, ABC-type Mn/Zn transport system, Mn/Zn-binding (lipo)protein (surface adhesin): strong evidence
- cg2912, ABC-type cobalamin/Fe3+-siderophores transport system, ATPase component: strong evidence
- cg2913: strong evidence
- mshA (cg0481), sucrose-phosphate synthase: strong evidence
- mshB (cg1250), hypothetical protein: strong evidence
- mshC (cg1709), cysteinyl-tRNA synthetase: strong evidence
- mshD (cg2847), GCN5-related N-acetyltransferase: strong evidence
- cg1252, ferredoxin: strong evidence
- cg1253, N-succinyldiaminopimelate aminotransferase: strong evidence
- cg1251: strong evidence
- cg1254, hypothetical protein: strong evidence
- cg1259, tetrahydrodipicolinate N-succinyltransferase: strong evidence
- cg1494: strong evidence
- cg1497: strong evidence
- cg1490: strong evidence
- valS (cg2609), valyl-tRNA synthetase: strong evidence
- cg1498, RecG-like helicase: strong evidence
- cg1499, biotin carboxyl carrier protein: strong evidence
- ltbR (cg1486), IclR family transcriptional regulator: strong evidence
- cg1073, lactoylglutathione lyase: strong evidence
- cg1070: strong evidence
- nucS (cg1371), hypothetical protein: strong evidence
- esrR (cg0709), two component response regulator: strong evidence
- cg1670: strong evidence
- pepA (cg2419), leucyl aminopeptidase: strong evidence
- cg1672, polyprenol-phosphate-mannose synthase: strong evidence
- cg1736, hypothetical protein: strong evidence
- cg1675, FxsA: strong evidence
- cg1676, hypothetical protein: strong evidence
- cg1677, hypothetical protein: strong evidence
- cg1678, precorrin-6Y C5,15-methyltransferase (decarboxylating): strong evidence
- cg1106: strong evidence
- cg1107, hypothetical protein: strong evidence
- cg1104, esterase: strong evidence
- cg1732, hypothetical protein: strong evidence
- malR (cg3315), MarR family transcriptional regulator: strong evidence
- mqo (cg2192), malate:quinone oxidoreductase: strong evidence
- oxyR (cg2109), hydrogen peroxide sensing regulator: strong evidence
- der (cg1617), GTP-binding protein EngA: strong evidence
- cg0075: strong evidence
- uppS1 (cg1130), undecaprenyl pyrophosphate synthase: strong evidence
- uppS2 (cg2508), undecaprenyl pyrophosphate synthase: strong evidence
- aftA (cg0236), membrane protein: strong evidence
- aftC (cg2077), hypothetical protein: strong evidence
- aftB (cg3187), hypothetical protein: strong evidence
- mgtA (cg0554), glycosyl transferase: strong evidence
- mntR (cg0741), iron repressor protein: strong evidence
- qorR (cg1552), transcriptional regulator: strong evidence
- secG (cg1786), preprotein translocase subunit SecG: strong evidence
- cg3273: strong evidence
- cg2341: strong evidence
- cg3410, hypothetical protein: strong evidence
- cg3411, copper chaperone: strong evidence
- cg3417: strong evidence
- cg3415, poly(A) polymerase: strong evidence
- secY (cg0647), preprotein translocase subunit SecY: strong evidence
- coaD (cg1501), phosphopantetheine adenylyltransferase: strong evidence
- cg3418, hypothetical protein: strong evidence
- ilvA (cg2334), threonine dehydratase: strong evidence
- ilvC (cg1437), ketol-acid reductoisomerase: strong evidence
- ilvB (cg1435), acetolactate synthase 1 catalytic subunit: strong evidence
- cg0679, hypothetical protein: strong evidence
- cg0678, hypothetical protein: strong evidence
- cg0676, hypothetical protein: strong evidence
- cg0475, hypothetical protein: strong evidence
- cg0477: strong evidence
- cg0472: strong evidence
- cg0697, hypothetical protein: strong evidence
- cg0691, molecular chaperone GroEL: strong evidence
- cg0699, inosine 5'-monophosphate dehydrogenase: strong evidence
- cg0698, hypothetical protein: strong evidence
- ppmA (cg3138), membrane protease subunit stomatin/prohibitin-like protein: strong evidence
- cg3258, ribosomal pseudouridine synthase: strong evidence
- cg3254, hypothetical protein: strong evidence
- cg3255, universal stress protein: strong evidence
- cg3256: strong evidence
- cg3257: strong evidence
- cg3251, hypothetical protein: strong evidence
- cg0219: strong evidence
- cg0218: strong evidence
- cg0211, oxidoreductase: strong evidence
- cg0215, cold-shock protein CspA: strong evidence
- cg0214, hypothetical protein: strong evidence
- cg0373, DNA topoisomerase I: strong evidence
- rbsA (cg1411), ABC-type sugar (aldose) transport system, ATPase component: strong evidence
- rbsC (cg1412), ribose/xylose/arabinose/galactoside ABC-type transporter permease: strong evidence
- rbsD (cg1414), D-ribose pyranase: strong evidence
- rbsR (cg1410), LacI family transcriptional regulator: strong evidence
- cg2232, signal peptidase I: strong evidence
- cg2234: strong evidence
- cg2237, D-amino acid oxidase flavoprotein oxidoreductase: strong evidence
- cg2236, thiamine-phosphate pyrophosphorylase: strong evidence
- cg2238, thiamine biosynthesis sulfur transfer protein: strong evidence
- hisD (cg2305), histidinol dehydrogenase: strong evidence
- cg0853, hypothetical protein: strong evidence
- cg0852, hypothetical protein: strong evidence
- cg0856, mannose-6-phosphate isomerase: strong evidence
- cg0855, hypothetical protein: strong evidence
- cg0854, phosphomannomutase/phosphoglucomutase: strong evidence
- cg0858: strong evidence
- cg3324: strong evidence
- cg3325, hypothetical protein: strong evidence
- cg3327, starvation-induced DNA protecting protein: strong evidence
- dapA (cg2161), dihydrodipicolinate synthase: strong evidence
- dapB (cg2163), dihydrodipicolinate reductase: strong evidence
- dapE (cg1260), succinyl-diaminopimelate desuccinylase: strong evidence
- dapD (cg1256), tetrahydrodipicolinate succinylase: strong evidence
- dapF (cg2129), diaminopimelate epimerase: strong evidence
- cg2128, hypothetical protein: strong evidence
- cg2699: strong evidence
- cg2124, hypothetical protein: strong evidence
- cg2695, ABC transporter ATP-binding protein: strong evidence
- cg2694, hypothetical protein: strong evidence
- cg2120, sugar specific PTS system, fructose/mannitol-specific transport protein: strong evidence
- ftn (cg2782), ferritin: strong evidence
- cg1807, bifunctional phosphopantothenoylcysteine decarboxylase/phosphopantothenate synthase: strong evidence
- cg1801, ribulose-phosphate 3-epimerase: strong evidence
- asd (cg0307), aspartate-semialdehyde dehydrogenase: strong evidence
- pup (cg1689), hypothetical protein: strong evidence
- cg1244, arsenate reductase: strong evidence
- guaA (cg0703), GMP synthase: strong evidence
- recA (cg2141), recombinase A: strong evidence
- recF (cg0005), recombination protein F: strong evidence
- cg2349, ABC transporter ATPase: strong evidence
- cg2348, hypothetical protein: strong evidence
- recX (cg2140), recombination regulator RecX: strong evidence
- ispH (cg1164), 4-hydroxy-3-methylbut-2-enyl diphosphate reductase: strong evidence
- recR (cg0298), recombination protein RecR: strong evidence
- cg2340, ABC-type amino acid transport system, component: strong evidence
- cg2343: strong evidence
- cg2342: strong evidence
- cg2344, hypothetical protein: strong evidence
- cg2347, lipoprotein signal peptidase: strong evidence
- tatA (cg1685), twin arginine translocase A: strong evidence
- tatB (cg1273), sec-independent translocase: strong evidence
- cg2909, trehalose phosphatase: strong evidence
- cg2908: strong evidence
- cg2907, trehalose-6-phosphate synthase: strong evidence
- cg2906, hypothetical protein: strong evidence
- cg2905, hypothetical protein: strong evidence
- cg2903: strong evidence
- cg2902, HAD superfamily hydrolase: strong evidence
- cg2901, hypothetical protein: strong evidence
- cg1241: strong evidence
- cg1240, hypothetical protein: strong evidence
- cg1243, trypsin-like serine protease: strong evidence
- cg1245, hypothetical protein: strong evidence
- dinB (cg2355), DNA polymerase IV: strong evidence
- cg1247, hypothetical protein: strong evidence
- cg1249: strong evidence
- cg1248: strong evidence
- cg1484, hypothetical protein: strong evidence
- gntP (cg3216), gluconate permease: strong evidence
- gntV (cg2732), gluconokinase: strong evidence
- cg1069, glyceraldehyde-3-phosphate dehydrogenase: strong evidence
- cg1060, peptide chain release factor 3: strong evidence
- idi (cg2531), isopentenyl-diphosphate delta-isomerase: strong evidence
- cg0522, cytochrome c biogenesis protein transmembrane prot: strong evidence
- cg2250, hypothetical protein: strong evidence
- dtd (cg2101), D-tyrosyl-tRNA(Tyr) deacylase: strong evidence
- nagB (cg2928), N-acetylglucosamine-6-phosphate isomerase: strong evidence
- cg1665, hypothetical protein: strong evidence
- cg1664: strong evidence
- cg1663, hypothetical protein: strong evidence
- cg1662, hypothetical protein: strong evidence
- cg1115, exopolyphosphatase: strong evidence
- cg1117, hypothetical protein: strong evidence
- cg1110: strong evidence
- cg1113: strong evidence
- miaB (cg2135), (dimethylallyl)adenosine tRNA methylthiotransferase: strong evidence
- cg3423, thioredoxin: strong evidence
- efp (cg1825), elongation factor P: strong evidence
- galE (cg2104), UDP-glucose 4-epimerase: strong evidence
- cg3309: strong evidence
- gabR (cg0565), transcriptional regulator: strong evidence
- sigB (cg2102), RNA polymerase sigma factor SigB: strong evidence
- cg0048, peptidyl-prolyl cis-trans isomerase B: strong evidence
- cg0044, solute-binding lipoprotein, signal peptide: strong evidence
- cg0045, ABC transporter membrane protein: strong evidence
- cg0046, ABC transporter ATP-binding protein: strong evidence
- cg0047: strong evidence
- cg0041, solute-binding lipoprotein, signal peptid: strong evidence
- cg0042, ABC transporter protein membrane protein: strong evidence
- cg0043, ABC transporter ATP-binding protein: strong evidence
- tpx (cg1236), thiol peroxidase: strong evidence
- cg3402: strong evidence
- prpR (cg0800), MerR family transcriptional regulator: strong evidence
- cg3404: strong evidence
- cg3407, hypothetical protein: strong evidence
- cg3409, phosphomethylpyrimidine kinase: strong evidence
- cg3408: strong evidence
- clpX (cg2620), ATP-dependent protease ATP-binding subunit ClpX: strong evidence
- ctaD (cg2780), cytochrome C oxidase polypeptide subunit: strong evidence
- ctaE (cg2406), cytochrome c oxidase subunit 3: strong evidence
- ctaB (cg1773), protoheme IX farnesyltransferase: strong evidence
- ctaC (cg2409), cytochrome C oxidase chain II: strong evidence
- clpS (cg2772), ATP-dependent Clp protease adaptor protein ClpS: strong evidence
- cg0448, hypothetical protein: strong evidence
- cg0198, hypothetical protein: strong evidence
- cg0199, aldehyde dehydrogenase: strong evidence
- odhI (cg1630), signal transduction protein, FHA domain: strong evidence
- cg0192: strong evidence
- cg0193, endopeptidase O: strong evidence
- cg0442, UTP-glucose-1-phosphate uridylyltransferase: strong evidence
- cg0443: strong evidence
- odhA (cg1280), alpha-ketoglutarate decarboxylase: strong evidence
- cg0197, ribokinase sugar kinase: strong evidence
- cg0446, succinate dehydrogenase flavoprotein subunit: strong evidence
- cg0447, succinate dehydrogenase/fumarate reductase iron-sulfur subunit: strong evidence
- cg3249: strong evidence
- cg3248, two component sensor kinase: strong evidence
- cg0996, two component response regulator: strong evidence
- cg0221: strong evidence
- cg0222, membrane protein: strong evidence
- cg3243: strong evidence
- cg0998: strong evidence
- cg0999, molybdenum cofactor biosynthesis protein: strong evidence
- cg3246, MarR family transcriptional regulator: strong evidence
- cg3244, hypothetical protein: strong evidence
- hmuO (cg2445), hypothetical protein: strong evidence
- arc (cg1691), ATPase AAA+: strong evidence
- cg2598: strong evidence
- cg2599, pirin: strong evidence
- cg2597, ribonuclease E protein: strong evidence
- cg2591, 2,5-diketo-D-gluconic acid reductase: strong evidence
- cg2592, hypothetical protein: strong evidence
- cg2593: strong evidence
- cg3337, hypothetical protein: strong evidence
- cg3335, malic enzyme: strong evidence
- cg3332, hypothetical protein: strong evidence
- cg2759, transposase: strong evidence
- cg2757, transposase: strong evidence
- thyA (cg0966), thymidylate synthase: strong evidence
- atlR (cg0146), DeoR family regulatory protein: strong evidence
- cg2750, hypothetical protein: strong evidence
- cg0530: strong evidence
- cg0531, 1,4-dihydroxy-2-naphthoate octaprenyltransferase: strong evidence
- cg0532, hypothetical protein: strong evidence
- cg0533, O-succinylbenzoic acid--CoA ligase: strong evidence
- cg0536, 5-dehydro-4-deoxyglucarate dehydratase: strong evidence
- cg0538, hypothetical protein: strong evidence
- pcaI (cg2623), fesuccinyl-CoA:3-ketoacid-coenzyme A transferase subunit: strong evidence
- pcaD (cg2626), 3-oxoadipate enol-lactone hydrolase/4-carboxymuconolactone decarboxylase: strong evidence
- pcaF (cg2625), acetyl-CoA acetyltransferase: strong evidence
- cg2110, hypothetical protein: strong evidence
- cg2111, ATP-dependent RNA helicase: strong evidence
- cg2113, hypothetical protein: strong evidence
- pcaR (cg2624), IclR family transcriptional regulator: strong evidence
- cg1872, hypothetical protein: strong evidence
- cg1873, acyl-CoA thioesterase: strong evidence
- cg1874, hypothetical protein: strong evidence
- sufR (cg1765), transcriptional regulator: strong evidence
- cg2370, cell division membrane protein: strong evidence
- cg2371, UDP-N-acetylmuramoyl-L-alanyl-D-glutamate synthetase: strong evidence
- cg2373, D-alanine:D-alanine-adding enzyme: strong evidence
- cg1112, hypothetical protein: strong evidence
- cg2538, alkanal monooxygenase subunit alpha: strong evidence
- cg2576: strong evidence
- cg2575: strong evidence
- dut (cg2086), deoxyuridine 5'-triphosphate nucleotidohydrolase: strong evidence
- cg2579, DegV family protein: strong evidence
- cg1589, hypothetical protein: strong evidence
- gat (cg1739), glutamine amidotransferase: strong evidence
- gap (cg1791), glyceraldehyde-3-phosphate dehydrogenase: strong evidence
- cg2978: strong evidence
- cg2979, 7, 8-dihydro-6-hydroxymethylpterin-pyrophosphokinase: strong evidence
- cg2970, hypothetical protein: strong evidence
- cg2976, hypothetical protein: strong evidence
- cg2977: strong evidence
- cg2974, lysyl-tRNA synthetase: strong evidence
- cg2975, pantoate--beta-alanine ligase: strong evidence
- vanR (cg2615), PadR-like family transcriptional regulator: strong evidence
- cg1278, hypothetical protein: strong evidence
- cg1279: strong evidence
- cg1908, hypothetical protein: strong evidence
- cg1274, chromosome partitioning ATPase: strong evidence
- cg1907: strong evidence
- cg1276, Mg2+/Co2+ transporter: strong evidence
- cg1277: strong evidence
- cg1902: strong evidence
- cg1903, ABC-type multidrug transport system, ATPase component: strong evidence
- gluC (cg2138), glutamate permease: strong evidence
- cg1478: strong evidence
- cg1479, glycogen phosphorylase: strong evidence
- cg1474, ATP/GTP-binding protein: strong evidence
- cg1475, hypothetical protein: strong evidence
- cseE (cg1272), hypothetical protein: strong evidence
- cg1294: strong evidence
- glgC (cg1269), glucose-1-phosphate adenylyltransferase: strong evidence
- glgE (cg1382), alpha-amylase: strong evidence
- cg1291, hypothetical protein: strong evidence
- cg2806, hypothetical protein: strong evidence
- cg2804, transposase: strong evidence
- cg2805, hypothetical protein: strong evidence
- cg2803, hypothetical protein: strong evidence
- cg2800, phosphoglucomutase: strong evidence
- cg2809: strong evidence
- hrcA (cg2516), heat-inducible transcription repressor: strong evidence
- cg1619, hypothetical protein: strong evidence
- cg1612, acetyltransferase: strong evidence
- cg1613, rhodanese-related sulfurtransferase: strong evidence
- cg1610, chromosome partitioning ATPase: strong evidence
- cg1611, hypothetical protein: strong evidence
- cg1614: strong evidence
- cg1615: strong evidence
- cg1121: strong evidence
- cg1123, transcription elongation factor GreA: strong evidence
- cg1125: strong evidence
- cg1127: strong evidence
- cg1128, hypothetical protein: strong evidence
- cg0087, transmembrane transport protein: strong evidence
- dgt (cg2494), deoxyguanosinetriphosphate triphosphohydrolase-like protein: strong evidence
- cg1726, methylmalonyl-COA mutase small subunit: strong evidence
- cg1055, ribonuclease activity regulator protein RraA: strong evidence
- cg1056: strong evidence
- cg1722, GCN5-related N-acetyltransferase: strong evidence
- cg1051: strong evidence
- cg1053, TETR-family transcriptional regulator: strong evidence
- cg1059, hypothetical protein: strong evidence
- cg1728, hypothetical protein: strong evidence
- dtxR (cg2103), IRON dependent regulatory protein-DTXR-like protein: strong evidence
- cg0957, fatty acid synthase: strong evidence
- ldh (cg3219), L-lactate dehydrogenase: strong evidence
- cg0954: strong evidence
- cg0955, hypothetical protein: strong evidence
- cg0952, hypothetical protein: strong evidence
- cg0953, Na+/proline symporter: strong evidence
- ptsS (cg2925), enzyme II sucrose protein: strong evidence
- cg3282: strong evidence
- ptsI (cg2117), phosphoenolpyruvate:sugar phosphotransferase system ENZYMEI: strong evidence
- ptsH (cg2121), hypothetical protein: strong evidence
- ptsM (cg1537), glucose-specific enzyme II BC component of PTS: strong evidence
- apt (cg1862), adenine phosphoribosyltransferase: strong evidence
- cg3434: strong evidence
- cg0457, formyltetrahydrofolate deformylase: strong evidence
- cg0453, hypothetical protein: strong evidence
- cg0452, hypothetical protein: strong evidence
- cg0451: strong evidence
- cg0450, hypothetical protein: strong evidence
- atpF (cg1364), ATP synthase F0F1 subunit B: strong evidence
- cg1183, hypothetical protein: strong evidence
- cg0188: strong evidence
- murB1 (cg0423), UDP-N-acetylenolpyruvoylglucosamine reductase: strong evidence
- cg0180, maltose O-acetyltransferase: strong evidence
- cg0185, glyoxalase/bleomycin resistance protein/dioxygenase: strong evidence
- cg0184, hypothetical protein: strong evidence
- cg0187: strong evidence
- cg0186, methylated-DNA--protein-cysteine methyltransferase: strong evidence
- cg1530: strong evidence
- proS (cg2185), prolyl-tRNA synthetase: strong evidence
- proC (cg0490), pyrroline-5-carboxylate reductase: strong evidence
- proB (cg2588), gamma-glutamyl kinase: strong evidence
- proA (cg2586), gamma-glutamyl phosphate reductase: strong evidence
- lipA (cg2423), lipoyl synthase: strong evidence
- cg0980, protein related to metalloendopeptidase: strong evidence
- cg0983, phosphoribosylglycinamide formyltransferase: strong evidence
- lipB (cg2422), lipoate-protein ligase B: strong evidence
- cg0985, citryl-COA lyase BETA subunit-like protein: strong evidence
- cg0987: strong evidence
- cg0239: strong evidence
- cg0238, L-gulonolactone oxidase: strong evidence
- cg2524, BETA (1-->2) glucan export composite transmembrane/ATP-binding protein: strong evidence
- cg0505, L7/L12 family ribosomal protein: strong evidence
- cg0394: strong evidence
- cg3290, oxidoreductase: strong evidence
- cg3292, copper chaperone: strong evidence
- cg3299, thioredoxin: strong evidence

Regulon: sigA regulon
Regulator gene: cg2092
